p53 Promotes Differentiation of Cardiomyocytes from hiPSC through Wnt Signaling-Mediated Mesendodermal Differentiation
p53 Promotes Differentiation of Cardiomyocytes from hiPSC through Wnt Signaling-Mediated Mesendodermal Differentiation. Yuanshu Liu, et al. Int J Stem Cells. 2021;14(4):410-422. PMC8611312, F8

Graphic abstract. Working model of how p53 enhances more cardiomyocytes generation from hiPSC. During the period from HiPSC to mesendoderm, p53 activates the Wnt signaling pathway through transactivating WNT3 expression which boosts mesendodermal differentiation, and finally yields more cardiomyocytes generation.
